S-adenosyl-L-methionine biosynthesis in Ralstonia nicotianae (strain ATCC BAA-1114 / GMI1000) (Ralstonia solanacearum)

Class: Amino-acid biosynthesis

Sub-pathway: S-adenosyl-L-methionine from L-methionine
Step 1 of 1: S-adenosylmethionine synthase, gene metK (RSc0134), UniProt Q8Y347, EC 2.5.1.6
  L-methionine + ATP + H2O = S-adenosyl-L-methionine + phosphate + diphosphate [RHEA:21080]
  Cofactors: Mg(2+), K(+)
  Location: Cytoplasm
  Function: Catalyzes the formation of S-adenosylmethionine (AdoMet) from methionine and ATP. The overall synthetic reaction is composed of two sequential steps, AdoMet formation and the subsequent tripolyphosphate hydrolysis which occurs prior to release of AdoMet from the enzyme.
  Evidence for the pathway: by sequence model
